Lateral root development

Organism: Oryza sativa
Source: Plant Reactome R-OSA-9030693; GO: lateral root development (GO:0048527)

Part of: Root structure development
Sub-pathways:
- Lateral root initiation (followed by: Lateral root emergence)
- Lateral root emergence

PMID: 30373525, 28442597, 20202174, 28267270, 26096057

Participating genes (sub-pathways included) (7): ARF3, IAA11, IAA13, Os01g0252900, Os02g0121300, Os05g0150500, miR390